Class: enzyme

Ligands:
1. STO609 (inhibitor, inhibition; pIC50 7.4; human; PMID 11867640)

Target: calcium/calmodulin dependent protein kinase kinase 2
Family: Meta subfamily
Genes: human CAMKK2; mouse Camkk2; rat Camkk2